Neurodevelopmental disorder with structural brain abnormalities
KEGG disease H02470
Category: Congenital malformation

Neurodevelopmental disorder (NED) with structural brain abnormalities is a group of syndromic neurodevelopmental disorders. Most of them have complications in addition to microcephaly. Several underlying genetic causes of these diseases have been identified.

[Genes]
(NEDBAVC) DHX37 (DEAH-box helicase 37)
(NEDCHS) INTS8 (integrator complex subunit 8)
(NEDCAS) BRAT1 (BRCA1 associated ATM activator 1)
(NEDEHCC) LNPK (lunapark, ER junction formation factor)
(NEDBAS) DLL1 (delta like canonical Notch ligand 1)
(NEDSWMA) HPDL (4-hydroxyphenylpyruvate dioxygenase like)
(NEDVIBA) HK1 (hexokinase 1)
(NECFM) NACC1 (nucleus accumbens associated 1)
(NEDMHM) ARHGEF2 (Rho/Rac guanine nucleotide exchange factor 2)
(NEDBASS) PTPN23 (protein tyrosine phosphatase non-receptor type 23)
(NEDESBA) TRAPPC4 (trafficking protein particle complex subunit 4)
(NEDASB) NOVA2 (NOVA alternative splicing regulator 2)
(NEDSCAC) MED27 (mediator complex subunit 27)
(NEDHSB) AFG2A (AAA ATPase AFG2A)
(NEDMLHB) TAF8 (TATA-box binding protein associated factor 8)
(NEDSSBA) NSRP1 (nuclear speckle splicing regulatory protein 1)
(NEDMLOB) INTS11 (integrator complex subunit 11)
(NEDMSB) PI4K2A (phosphatidylinositol 4-kinase type 2 alpha)
(NEDPSB) EEFSEC (eukaryotic elongation factor, selenocysteine-tRNA specific)
(NEDGSB) SPOUT1 (SPOUT domain containing methyltransferase 1)
(NEDWMG) FAM177A1 (family with sequence similarity 177 member A1)
(NEDAXBA) PTPMT1 (protein tyrosine phosphatase mitochondrial 1)

[Parent group]
Syndromic neurodevelopmental disorder

[Subgroups]
RERE-related neurodevelopmental syndrome
NED with brain anomalies and vertebral or cardiac anomalies (NEDBAVC)
NED with cerebellar hypoplasia and spasticity (NEDCHS)
NED with cerebellar atrophy and with seizures (NEDCAS)
NED with epilepsy and hypoplasia of the corpus callosum (NEDEHCC)
NED with nonspecific brain abnormalities and with seizures (NEDBAS)
NED with progressive spasticity and brain white matter abnormalities (NEDSWMA)
NED with visual defects and brain anomalies (NEDVIBA)
NED with epilepsy, cataracts, feeding difficulties, and delayed brain myelination (NECFM)
NED with midbrain and hindbrain malformations (NEDMHM)
NED and structural brain anomalies with seizures and spasticity (NEDBASS)
NED with epilepsy, spasticity, and brain atrophy (NEDESBA)
NED with autistic features and structural brain abnormalities (NEDASB)
NED with spasticity, cataracts, and cerebellar hypoplasia (NEDSCAC)
NED with hearing loss, seizures, and brain abnormalities (NEDHSB)
NED with severe motor impairment, absent language, cerebral hypomyelination, and brain atrophy (NEDMLHB)
NED with spasticity, seizures, and brain abnormalities (NEDSSBA)
NED with motor and language delay, ocular defects, and brain abnormalities (NEDMLOB)
NED with hyperkinetic movements, seizures, and structural brain abnormalities (NEDMSB)
NED with progressive spasticity and brain abnormalities (NEDPSB)
NED with poor growth, seizures, and brain abnormalities (NEDGSB)
NED with white matter abnormalities and gait disturbance (NEDWMG)
NED with ataxia and brain abnormalities (NEDAXBA)

[Classification]
Human diseases in ICD-11 classification > 20 Developmental anomalies > LD90  Conditions with disorders of intellectual development as a relevant clinical feature

[Cross-references]
ICD-11: LD90.Y
OMIM: 617807 618731 618572 618056 618090 618709 617977 619026 618577 618547 618443 617393 617523 618890 619075 618741 618859 619286 619121 616577 619972 620001 620428 620732 621102 621154 621152 621199

[References]
Paine I et al. Paralog Studies Augment Gene Discovery: DDX and DHX Genes. Am J Hum Genet 105:302-316 (2019) PMID:31256877 [NEDBAVC]
Oegema R et al. Human mutations in integrator complex subunits link transcriptome integrity to brain development. PLoS Genet 13:e1006809 (2017) PMID:28542170 [NEDCHS]
Srivastava S et al. BRAT1 mutations present with a spectrum of clinical severity. Am J Med Genet A 170:2265-73 (2016) PMID:27282546 [NEDCAS]
Breuss MW et al. Mutations in LNPK, Encoding the Endoplasmic Reticulum Junction Stabilizer Lunapark, Cause a Recessive Neurodevelopmental Syndrome. Am J Hum Genet 103:296-304 (2018) PMID:30032983 [NEDEHCC]
Fischer-Zirnsak B et al. Haploinsufficiency of the Notch Ligand DLL1 Causes Variable Neurodevelopmental Disorders. Am J Hum Genet 105:631-639 (2019) PMID:31353024 [NEDBAS]
Husain RA et al. Bi-allelic HPDL Variants Cause a Neurodegenerative Disease Ranging from Neonatal Encephalopathy to Adolescent-Onset Spastic Paraplegia. Am J Hum Genet 107:364-373 (2020) PMID:32707086 [NEDSWMA]
Okur V et al. De novo variants in HK1 associated with neurodevelopmental abnormalities and visual impairment. Eur J Hum Genet 27:1081-1089 (2019) PMID:30778173 [NEDVIBA]
Schoch K et al. A Recurrent De Novo Variant in NACC1 Causes a Syndrome Characterized by Infantile Epilepsy, Cataracts, and Profound Developmental Delay. Am J Hum Genet 100:343-351 (2017) PMID:28132692 [NECFM]
Ravindran E et al. Homozygous ARHGEF2 mutation causes intellectual disability and midbrain-hindbrain malformation. PLoS Genet 13:e1006746 (2017) PMID:28453519 [NEDMHM]
Smigiel R et al. Developmental epileptic encephalopathy with hypomyelination and brain atrophy associated with PTPN23 variants affecting the assembly of UsnRNPs. Eur J Hum Genet 26:1502-1511 (2018) PMID:29899372 [NEDBASS]
Van Bergen NJ et al. Deficiencies in vesicular transport mediated by TRAPPC4 are associated with severe syndromic intellectual disability. Brain 143:112-130 (2020) PMID:31794024 [NEDESBA]
Mattioli F et al. De Novo Frameshift Variants in the Neuronal Splicing Factor NOVA2 Result in a Common C-Terminal Extension and Cause a Severe Form of Neurodevelopmental Disorder. Am J Hum Genet 106:438-452 (2020) PMID:32197073 [NEDASB]
Meng L et al. MED27 Variants Cause Developmental Delay, Dystonia, and Cerebellar Hypoplasia. Ann Neurol 89:828-833 (2021) PMID:33443317 [NEDSCAC]
Tanaka AJ et al. Mutations in SPATA5 Are Associated with Microcephaly, Intellectual Disability, Seizures, and Hearing Loss. Am J Hum Genet 97:457-64 (2015) PMID:26299366 [NEDHSB]
El-Saafin F et al. Homozygous TAF8 mutation in a patient with intellectual disability results in undetectable TAF8 protein, but preserved RNA polymerase II transcription. Hum Mol Genet 27:2171-2186 (2018) PMID:29648665 [NEDMLHB]
Calame DG et al. Biallelic loss-of-function variants in the splicing regulator NSRP1 cause a severe neurodevelopmental disorder with spastic cerebral palsy and epilepsy. Genet Med 23:2455-2460 (2021) PMID:34385670 [NEDSSBA]
Tepe B et al. Bi-allelic variants in INTS11 are associated with a complex neurological disorder. Am J Hum Genet 110:774-789 (2023) PMID:37054711 [NEDMLOB]
Alkhater RA et al. PI4K2A deficiency in an intellectual disability, epilepsy, myoclonus, akathisia syndrome. Ann Clin Transl Neurol 5:1617-1621 (2018) PMID:30564627 [NEDMSB]
Laugwitz L et al. EEFSEC deficiency: A selenopathy with early-onset neurodegeneration. Am J Hum Genet 112:168-180 (2025) PMID:39753114 [NEDPSB]
Dharmadhikari AV et al. RNA methyltransferase SPOUT1/CENP-32 links mitotic spindle organization with the neurodevelopmental disorder SpADMiSS. Nat Commun 16:1703 (2025) PMID:39962046 [NEDGSB]
Kohler JN et al. Loss of function of FAM177A1, a Golgi complex localized protein, causes a novel neurodevelopmental disorder. Genet Med 26:101166 (2024) PMID:38767059 [NEDWMG]
Falabella M et al. Biallelic PTPMT1 variants disrupt cardiolipin metabolism and lead to a neurodevelopmental syndrome. Brain 148:647-662 (2025) PMID:39279645 [NEDAXBA]
